A drug

[Properties]
* Formula: C6470H9952N1716O2016S46
* Exact mass: 145415.6129
* Mol weight: 145505.61
* Type: Peptide Monoclonal antibody
* Sequence: (Heavy chain) EVQLVESGGG LVQPGGSLRL SCAASGFTFS NYWISWVRQA PGKGLEWVAE IRSESDASAT HYAEAVKGRF TISRDNAKNS LYLQMNSLRA EDTAVYYCLA YFDYGLAIQN YWGQGTLVTV SSASTKGPSV FPLAPCSRST SESTAALGCL VKDYFPEPVT VSWNSGALTS GVHTFPAVLQ SSGLYSLSSV VTVPSSNFGT QTYTCNVDHK PSNTKVDKTV ERKCCVECPP CPAPPVAGPS VFLFPPKPKD TLMISRTPEV TCVVVDVSHE DPEVQFNWYV DGVEVHNAKT KPREEQFNST FRVVSVLTVV HQDWLNGKEY KCKVSNKGLP SSIEKTISKT KGQPREPQVY TLPPSREEMT KNQVSLTCLV KGFYPSDIAV EWESNGQPEN NYKTTPPMLD SDGSFFLYSK LTVDKSRWQQ GNVFSCSVMH EALHNHYTQK SLSLSPGK (Light chain) EIVLTQSPAT LSLSPGERAT LSCKASKRVT TYVSWYQQKP GQAPRLLIYG ASNRYLGIPA RFSGSGSGTD FTLTISSLEP EDFAVYYCSQ SYNYPYTFGQ GTKLEIKRTV AAPSVFIFPP SDEQLKSGTA SVVCLLNNFY PREAKVQWKV DNALQSGNSQ ESVTEQDSKD STYSLSSTLT LSKADYEKHK VYACEVTHQG LSSPVTKSFN RGEC (Disulfide bridge: H22-H98, H136-L214, H149-H205, H224-H'224, H225-H'225, H228-H'228, H231-H'231, H262-H322, H368-H426, H'22-H'98, H'136-L'214, H'149-H'205, H'262-H'322, H'368-H'426, L23-L88, L134-L194, L'23-L'88, L'134-L'194)

[Efficacy]
* Antimigraine, Anti-calcitonin gene related peptide (GCRP) antibody

[Targets]
* CALCA (CGRP)

[Pathways of the targets]
* Neuroactive ligand-receptor interaction (hsa04080)

This drug is Fremanezumab (USAN/INN).
KEGG drug D11055
Also called: Fremanezumab (genetical recombination) (JAN); Fremanezumab-vfrm; Ajovy (TN)

[Classification]
* Anatomical Therapeutic Chemical (ATC) classification > N NERVOUS SYSTEM > N02 ANALGESICS > N02C ANTIMIGRAINE PREPARATIONS > N02CD Calcitonin gene-related peptide (CGRP) antagonists > N02CD03 Fremanezumab
* USP drug classification > Antimigraine Agents > Calcitonin Gene-Related Peptide (CGRP) Receptor Antagonist > Fremanezumab
* Therapeutic category of drugs in Japan > 1  Agents affecting nervous system and sensory organs > 11  Agents affecting central nervous system > 119  Miscellaneous > 1190  Miscellaneous
* Target-based classification of drugs > Signaling molecules and receptors > Neuropeptides > Neuropeptides (GPCR-binding) > CALCA (CGRP)
* New drug approvals in the USA [br08319.html] > New molecular entities and new therapeutic biological products
* New drug approvals in Europe [br08329.html] > European public assessment reports (EPAR) authorised medicine
* New drug approvals in Japan [br08318.html] > Drugs with new active ingredients
* New drug approvals in the USA, Europe and Japan [br08328.html] > Approval dates by FDA, EMA and PMDA

[Comment]
* Therapeutic category: 1190
* ATC code: N02CD03
* Product: D11055<JP/US>

[Cross-references]
* CAS: 1655501-53-3
* PubChem: 363669768
